Relations of Homo sapiens ZNF638 in Comparative Toxicogenomics Database, through Pathway Commons
Pathway Commons computed the links between genes from records about chemicals. Many just mean that two genes share a chemical or a treatment in the cited papers.

ZNF638 has its expression controlled by INS [PMID 28628672]; NOG [PMID 27188386].
ZNF638 has its state changed by AQP7 [PMID 11972053, 32406909]; AQP9 [PMID 11972053, 19341753, 32406909]; AS3MT [PMID 28537708, 32406909]; CTSL [PMID 23968587, 32406909]; GSTO1 [PMID 16930657, 32406909]; OGA; PNP [PMID 12928150, 19248796, 32406909]; SLCO1B1 [PMID 16479312, 32406909].
ZNF638 is affected by (-)-demecolcine [PMID 23649840]; 17beta-hydroxy-5alpha-androstan-3-one [PMID 29581250]; 2-palmitoylglycerol [PMID 37199045]; 3-isobutyl-1-methyl-7H-xanthine [PMID 28628672]; 4,4'-sulfonyldiphenol [PMID 28628672]; CGP 52608 [PMID 28238834]; FR900359 [PMID 37730182]; Resveratrol [PMID 23557933]; Vincristine [PMID 23649840]; aristolochic acid A [PMID 33212167]; arsenite(3-) [PMID 32406909]; atrazine [PMID 22378314]; benzo[a]pyrene [PMID 27901495]; benzo[a]pyrene diol epoxide I [PMID 19150397, 26238291]; bisphenol A [PMID 37567409]; caffeine [PMID 35688186]; clorgyline [PMID 19691856]; coumarin [PMID 35688186]; crocidolite asbestos [PMID 18687144]; dexamethasone [PMID 28628672]; dicrotophos [PMID 28302478]; diethylstilbestrol [PMID 36621641]; dorsomorphin [PMID 27188386]; enzyme inhibitor [PMID 23301498]; geldanamycin [PMID 26705709].
ZNF638 is affected by indometacin [PMID 28628672]; ivermectin [PMID 32959892]; lead(0) [PMID 28903495]; levonorgestrel [PMID 19074003]; methotrexate [PMID 17400583]; methyl methanesulfonate [PMID 23649840]; methylmercury chloride [PMID 28001369]; paracetamol [PMID 21420995]; perfluorooctane-1-sulfonic acid [PMID 27153767]; phenylmercury acetate [PMID 26272509]; ribonucleotide; sodium arsenite [PMID 28595984]; testosterone undecanoate [PMID 19074003]; trichostatin A [PMID 24935251, 26272509, 27188386]; valproic acid [PMID 23179753, 24383497, 24935251, 27188386, 28001369]; vorinostat [PMID 27188386].
ZNF638 is in a complex with G3BP1; RORA.